Curated chemical-gene interactions, Comparative Toxicogenomics Database
Organism: Homo sapiens

Interactions in context:
- STS protein results in increased metabolism of the compound (PMID 6874424)

Effects on cell and tissue processes:
- the compound results in decreased lipoprotein oxidation, in Plasma (PMID 11723413)

Compound: Equilenin (MeSH D004855)
